Functional roles, each with the reactions it catalyses.

Carbamate kinase (EC 2.7.2.2)
  rxn00114: ADP + 2 H+ + Carbamoylphosphate => ATP + CO2 + NH3
Arginine deiminase (EC 3.5.3.6)
  rxn00395: H2O + L-Arginine => NH3 + Citrulline
Ornithine carbamoyltransferase (EC 2.1.3.3)
  rxn01019: Ornithine + Carbamoylphosphate <=> Phosphate + H+ + Citrulline
Arginine/ornithine antiporter ArcD
  rxn10131: L-Arginine [outside] + Ornithine [inside] <=> L-Arginine [inside] + Ornithine [outside]

The SEED subsystem above is Arginine Deiminase Pathway.
Class: Amino Acids and Derivatives > Arginine; urea cycle, polyamines